# CAMK2G (calcium/calmodulin dependent protein kinase II gamma)

Organism: Homo sapiens
Source: PhosphoSitePlus kinase-substrate dataset
Notation: residue and position, then seven residues on each side, with modifiable residues in lower case

Substrates (7):
- NR1H2 (nuclear receptor subfamily 1 group H member 2): S426 RMLMKLVsLRTLsSV in Hormone_recep (in vivo)
- DAB2 (DAB adaptor protein 2): S723 KPAPRQVsLPVTkst (in vitro)
- CAMK2G (calcium/calmodulin dependent protein kinase II gamma): S319 RNFsAAKsLLNKKsD (in vitro); S280 CQRsTVAsMMHRQEt (in vitro)
- CACNA1H (calcium voltage-gated channel subunit alpha1 H): S1198 tPLRRAEsLDPRPLR (in vivo)
- STAT1 (signal transducer and activator of transcription 1): S727 TDNLLPMsPEEFDEV in STAT1_TAZ2bind (in vivo, mouse kinase)
- ITPKB (inositol-trisphosphate 3-kinase B): S174 PRLGRARsPsPCPFR (in vivo and in vitro)
- OCLN (occludin): S471 LDDyREEsEEyMAAA in Occludin_ELL (in vitro)
